Reaction class: C1x-C2x:*-*:C1y+C5x-C2y+C5x; C1y-C2y:*-*:C1b+C1x+C1y-C1b+C2x+C1y
KEGG reaction class RC03399 (atom-type changes at the reaction centre, the different atoms and the matched atoms)

Substrate-product pairs
- Valienone 7-phosphate / Validone 7-phosphate

Reactions
- Valienone 7-phosphate <=> Validone 7-phosphate (R11236)

Pathways
- Acarbose and validamycin biosynthesis (rn00525)
- Metabolic pathways (rn01100)
- Biosynthesis of secondary metabolites (rn01110)

Orthologs
- cyclitol reductase (K20434)
